A compound

Properties
Formula: C22H31NO
Exact mass: 325.2406
Mol weight: 325.49

Name of this compound: Tolterodine
KEGG compound C07750

Comment
Same as: D00646

Cross-references
CAS: 124937-51-5
PubChem: 9952
NIKKAJI: J561.859B
